Caption: A detailed schematic of the flavonoid biosynthetic pathway as related to flower pigmentation in the four different cultivars of Primula vulgaris. Enzyme names and expression patterns are listed at each step. The expression level of each gene in each sample was averaged from three biological replicates of transcriptome sequencing. The color scale represents log2-transformed fold change values. Black indicates no change, green indicates downregulation, and red indicates upregulation. WL, HL, BS, and BO represent “White Lover,” “Huang Li,” “Beautiful Scenery,” and “Blue Onstar,” respectively. (A) In pink ellipse: quercetin-related compounds; (B) in pink ellipse: kaempferol-related compounds; (C) in yellow ellipse: gossypetin-related compounds; (D) in blue ellipse: herbacetin-related compounds. The yellow dashed frame represents the key steps of flavonoid synthesis in the yellow-flowered cultivar; the blue dashed frame represents the key steps of flavonoid synthesis in the blue-flowered cultivar; and the black dashed frame represents a lack of flavonoid synthesis in P. vulgaris cultivars.
Paper: Characterization of Metabolites and Transcripts Involved in Flower Pigmentation in Primula vulgaris. Long Li, et al. Front Plant Sci. 2020;11:572517. PMC7714730, F5
Pathway figure: Detailed schematic of the flavonoid biosynthetic pathway as related to flower pigmentation in the four different cultivars of Primula vulgaris
